eve1 (ZFIN:ZDB-GENE-980526-69)
Organism: Danio rerio
Type: Gene Ontology causal activity model

Annotated activities:
- eve1 acts causally upstream of or within pattern specification process [expression pattern: PMID 7905819]
- eve1 acts causally upstream of or within dorsal/ventral pattern formation [genetic interaction: PMID 20950598]
- eve1 acts causally upstream of or within regulation of mesodermal cell fate specification [genetic interaction: PMID 20950598]
- eve1 acts causally upstream of or within post-anal tail morphogenesis [genetic interaction: PMID 20950598]
Other statements:
- eve1 (located in nucleus) [sequence similarity: PMID 7905819]